Reaction: 10,11-dihydro-12-oxo-LTB4 + NADPH = NADP(+) + 10,11-dihydro-leukotriene B4
Mass and charge balanced.

The same reaction in each source database:
- BiGG: Nicotinamide adenine dinucleotide phosphate + 10,11-dihydro-leukotriene B4 = H+ + Nicotinamide adenine dinucleotide phosphate - reduced + 10,11-dihydro-12-oxo-LTB4
- VMH: h + Nicotinamide adenine dinucleotide phosphate - reduced + 10,11-dihydro-12-oxo-LTB4 => Nicotinamide adenine dinucleotide phosphate + 10,11-dihydro-leukotriene B4

Names: Carbonyl Reductase (NADPH)

Source identifiers: BiGG RE3432C, VMH HMR_1232, VMH HMR_1233, VMH RE3432C
MetaNetX MNXR103900
